Resistance against toxic metals

Organism: Bacillus subtilis 168
Source: SubtiWiki functional category

Parent categories: Lifestyles > Coping with stress

Genes and their functions:
- arsB (BSU_25790): detoxification of arsenate and arsenite
   product: arsenite exporter
- arsC (BSU_25780): detoxification of arsenate
   product: arsenate reductase
   EC: 3.1.3.48
   reaction: [thioredoxin]-dithiol + arsenate + H+ => [thioredoxin]-disulfide + arsenite + H2O (according to UniProt)
- arsR (BSU_25810): regulation of As (III) efflux
   product: transcription repressor (ArsR family)
- aseA (BSU_05340): resistance to arsenite
   product: As(III) efflux pump
- aseR (BSU_05330): regulation of As (III) efflux
   product: transcriptional repressor (ArsR family)
   effectors: As(III) acts as molecular inducer [PMID 15948947]
- cadA (BSU_33490): cadmium export
   product: cadmium transporting ATPase
   EC: 3.6.3.3
   reaction: ATP + Cd2+ + H2O => ADP + Cd2+ + H+ + phosphate (according to UniProt); ATP + H2O + Zn2+ => ADP + H+ + phosphate + Zn2+ (according to UniProt)
   localization: cell membrane (according to Swiss-Prot)
- chrS (BSU_36110): regulation of chromate export
   product: transcriptional repressor (Lrp family)
- copA (BSU_33500): copper export, detoxification
   product: copper transporting ATPase
   reaction: ATP + Cu+ + H2O => ADP + Cu+ + H+ + phosphate (according to UniProt)
   localization: cell membrane (according to Swiss-Prot)
- copZ (BSU_33510): resistance to copper
   product: copper transport protein, metallochaperone
   reaction: transfers Cu(I) to copA [PMID 28078344]
   cofactors: carries a tetranuclear Cu(I) cluster (as [Cu4(S-Cys)4(N-His)2] cluster) [PMID 19746989]
   localization: cytoplasm (according to Swiss-Prot)
- csoR (BSU_33520): control of copper homeostasis
   product: transcription repressor
   effectors: Cu(I) ions cause release of CsoR from its operator sites
- czcD (BSU_26650): cation efflux, resistence against Zn, Cu, Co, Ni
   product: cation exporter (antiporter)
   reaction: antiport of cytoplasmic Zn2+ in exchange for extracellular K+ and H+ [PMID 12100555]
   localization: cell membrane (according to Swiss-Prot)
- czcO (BSU_26640): resistance to toxic metal ions
- czrA (BSU_19120): regulation of resistance against toxic metal cations
   product: transcriptional repressor (ArsR family)
   effectors: DNA-binding activity of CzrA is inactivated by high concentrations of toxic metal ions (induction)
- yhdA (BSU_09340): protection against oxidative stress
   product: NADPH-dependent FMN oxidoreductase
   cofactors: FMN [PMID 16752898]; NADPH [PMID 32801174]
- yqcK (BSU_25800): unknown
- ywrA (BSU_36130): chromate detoxification
   product: chromate exporter
   localization: cell membrane [PMID 22900751]
- ywrB (BSU_36120): chromate detoxification
   product: chromate exporter
   localization: cell membrane [PMID 22900751]
